SNRNP200: innate immunity interactions
Curated in InnateDB. Organism: Homo sapiens.

- EEB physically associates with SNRNP200 (physical association). anti bait coimmunoprecipitation, epithelial cell, prostate gland, PMID 24457600
- NFAT5 forms a complex with DHX9, PARP1, EFTUD2, DDX21, HNRNPF, HNRNPM, DDX17, HSPA8, PRKDC, HSP90AB1, SNRNP200, XRCC5, HNRNPK, HNRNPU (complex assembly). anti tag coimmunoprecipitation, epithelial cell, embryonic kidney cell line, PMID 17148781
- RNF2 (RING1B) physically associates with SNRNP200 (physical association). anti bait coimmunoprecipitation, epithelial cell, prostate gland, PMID 24457600